NAD biosynthesis from 2-amino-3-carboxymuconate semialdehyde

Organism: Mus musculus
Source: MouseCyc (gene list; steps from MetaCyc)

Reactions in order:
1. 2-amino-3-carboxymuconate-6-semialdehyde => quinolinate + H2O (RXN-5721; spontaneous)
2. 5-phospho-α-D-ribose 1-diphosphate + quinolinate + 2 H+ => β-nicotinate D-ribonucleotide + diphosphate + CO2 (EC 2.4.2.19; QUINOPRIBOTRANS-RXN)
3. β-nicotinate D-ribonucleotide + ATP + H+ => nicotinate adenine dinucleotide + diphosphate (EC 2.7.7.18; NICONUCADENYLYLTRAN-RXN)
4. ATP + nicotinate adenine dinucleotide + L-glutamine + H2O => H+ + L-glutamate + AMP + diphosphate + NAD+ (EC 6.3.5.1; NAD-SYNTH-GLN-RXN)

Genes (4): Nmnat1, Nmnat2, Nadsyn1, Qprt

Identifier: PWY-5653
Pathway class: NAD Biosynthesis
Part of: NAD de novo biosynthesis II (from tryptophan); superpathway of NAD biosynthesis in eukaryotes; L-tryptophan degradation III (eukaryotic)
Linked pathways: 2-amino-3-carboxymuconate-6-semialdehyde -> L-tryptophan degradation to 2-amino-3-carboxymuconate semialdehyde
Expected taxonomic range: Eukaryota; Bacteria
References: PMID 12062417

Summary (from the reference record of this pathway):
This is the later portion of the pathway used in eukaryotes for de novo biosynthesis of NAD, which starts with the amino acid L-tryptophan. For the full pathway and more information, please see NAD biosynthesis II (from tryptophan).
